Organism: Homo sapiens
Source: DIANA-TarBase

Experimentally supported targets (19):
ARIH1 ZNF268 DST RGS1 PYCR2 KDM6B ZNF335 CBL PATL1 SIK2 NCOA3 DUSP7 PABPN1 TAB2 HAUS3 LITAF MUC5B MRPL53 CERS6

microRNA: hsa-miR-365a-5p
